glycolate (Homo sapiens): relations recorded in Recon X
These relations were computed from reaction records, so a cited paper may support only one of the underlying steps.

glycolate is produced from 2-phosphonatoglycolate(3-) [PMID 2164460, 6290284]; glycolaldehyde [PMID 9038835, 11434452]; glyoxylate [PMID 1252411, 2689175, 15240345, 15849464].
glycolate is used to produce glyoxylate [PMID 4705431, 9038835, 10777549]; hydrogen peroxide [PMID 4705431, 9038835, 10777549, 10978532, 17669354, 18215067].